Ortholog: DNA-directed RNA polymerases I, II, and III subunit RPABC5
KEGG ortholog K03007
Symbol: RPABC5, RPB10, POLR2L

Pathways:
* RNA polymerase (map03020)
* Nucleotide excision repair (map03420)
* Cytosolic DNA-sensing pathway (map04623)
* Huntington disease (map05016)

Functional classification:
* KEGG Orthology (KO) > Brite Hierarchies > Protein families: genetic information processing > Transcription machinery
* KEGG Orthology (KO) > Brite Hierarchies > Protein families: genetic information processing > DNA repair and recombination proteins
* Transcription machinery > Eukaryotic type > RNA polymerase II system > RNA polymerase II > Pol I, II, III common subunits
* Transcription machinery > Eukaryotic type > RNA polymerase III system > RNA polymerase III > Pol I, II, III common subunits
* Transcription machinery > Eukaryotic type > RNA polymerase I system > RNA polymerase I > Pol I, II, III common subunits
* DNA repair and recombination proteins > Eukaryotic type > SSBR (single strand breaks repair) > NER (nucleotide excision repair) > TCR (transcription coupled repair) factors > DNA-directed RNA polymerase II complex
* RNA polymerases [br01611.html] > RNA polymerases in prokaryotes and eukaryotes

Genes in model organisms:
* Homo sapiens (human): POLR2L
* Mus musculus (house mouse): Polr2l
* Drosophila melanogaster (fruit fly): Polr2L
* Caenorhabditis elegans (nematode): rpb-10
* Saccharomyces cerevisiae (budding yeast): RPB10
* Arabidopsis thaliana (thale cress): NRPB10, AT1G61700
* Rattus norvegicus (rat): Polr2l, Polr2sl1
* Danio rerio (zebrafish): polr2l
* Schizosaccharomyces pombe (fission yeast): rpb10
* Oryza sativa japonica (Japanese rice): 4349985, 4351671

Cross-references:
* COG: COG1644

References:
* McKune K et al. Six human RNA polymerase subunits functionally substitute for their yeast counterparts. Mol Cell Biol 15:6895-900 (1995) PMID:8524256
* Kershnar E et al. Immunoaffinity purification and functional characterization of human transcription factor IIH and RNA polymerase II from clonal cell lines that conditionally express epitope-tagged subunits of the multiprotein complexes. J Biol Chem 273:34444-53 (1998) PMID:9852112
